HCN4 (Homo sapiens): relations recorded in PathBank
These relations were computed from reaction records, so a cited paper may support only one of the underlying steps.

HCN4 catalyses a step that follows the step catalysed by SLC5A5.
HCN4 catalyses a step that precedes the step catalysed by SCN10A; SCN1B; SLC6A2; SLC6A3; SLC6A4.